MNXR197539: 2-methylene-furan-3-one reductase

Reaction: 2-ethyl-4-hydroxy-5-methyl-3(2H)-furanone (MNXM1370117) + NADP(+) (MNXM5) = H(+) (MNXM1) + NADPH (MNXM738702) + (2E)-2-ethylidene-4-hydroxy-5-methylfuran-3(2H)-one (MNXM9403)
Mass and charge balanced.
Compounds:
- 2-ethyl-4-hydroxy-5-methyl-3(2H)-furanone (MNXM1370117; chebi:137995), C7H10O3, charge 0, SMILES CCC1OC(C)=C(O)C1=O
- NADP(+) (MNXM5; chebi:58349), C21H25N7O17P3, charge -3, SMILES NC(=O)C1=CC=C[N+]([C@@H]2O[C@H](COP(=O)([O-])OP(=O)([O-])OC[C@H]3O[C@@H](N4C=NC5=C4N=CN=C5N)[C@H](OP(=O)([O-])[O-])[C@@H]3O)[C@@H](O)[C@H]2O)=C1
- H(+) (MNXM1; mnx:PROTON), H, charge 1, SMILES [H+]
- NADPH (MNXM738702; chebi:57783), C21H26N7O17P3, charge -4, SMILES NC(=O)C1=CN([C@@H]2O[C@H](COP(=O)([O-])OP(=O)([O-])OC[C@H]3O[C@@H](N4C=NC5=C4N=CN=C5N)[C@H](OP(=O)([O-])[O-])[C@@H]3O)[C@@H](O)[C@H]2O)C=CC1
- (2E)-2-ethylidene-4-hydroxy-5-methylfuran-3(2H)-one (MNXM9403; chebi:137994), C7H8O3, charge 0, SMILES C/C=C1/OC(C)=C(O)C1=O
EC numbers: 1.3.1.105 (2-methylene-furan-3-one reductase)

The same reaction in each source database:
- MetaCyc RXN-9564: homofuraneol + NADP+ <= (2E)-2-ethylidene-4-hydroxy-5-methyl-3(2H)-furanone + NADPH + H+
- Rhea 53944: 2-ethyl-4-hydroxy-5-methyl-3(2H)-furanone + NADP(+) = (2E)-2-ethylidene-4-hydroxy-5-methylfuran-3(2H)-one + NADPH + H(+)
